Curated chemical-gene interactions, Comparative Toxicogenomics Database
Organism: Rattus norvegicus

Interactions in context:
- GSTA1 protein affects the metabolism of [the compound co-treated with Glutathione] (PMID 10496977)

Compound: 2-hydroxymenthofuran (MeSH C122183)
